MNXR197340: reaction in the MetaNetX namespace

Reaction: 2 Precorrin 3 A (MNXM1367101) + O2 (MNXM735438) = 2 Precorrin 3B (MNXM1367116)
Not balanced or not checked.
Compounds:
- Precorrin 3 A (MNXM1367101; biggM:pre3a)
- O2 (MNXM735438; chebi:15379), O2, charge 0, SMILES O=O
- Precorrin 3B (MNXM1367116; biggM:pre3b)

The same reaction in each source database:
- BiGG R05217: Precorrin 3B = H+ + 0.5 O2 O2 + Precorrin 3 A
